MNXR172571: reaction in the MetaNetX namespace

Reaction: H(+) + (1R,4R)-camphor + NADPH = NADP(+) + (1R,2S,4R)-borneol
Mass and charge balanced.
EC numbers: 1.1.1

The same reaction in each source database:
- SABIO-RK 14740: H+ + NADPH + (+)-Camphor = NADP+ + (+)-Borneol
